Zic2 (MGI:MGI:106679)
Organism: Mus musculus
Type: Gene Ontology causal activity model

Annotated activities:
- Zic2 has DNA binding [direct assay: PMID 15465018]
- Zic2 has RNA polymerase II transcription regulatory region sequence-specific DNA binding [direct assay: PMID 18298960]
- Zic2 acts causally upstream of or within neural tube closure [mutant phenotype: PMID 15384171]
- Zic2 acts causally upstream of or within nodal signaling pathway (part of determination of left/right asymmetry in lateral mesoderm) [mutant phenotype: PMID 24585447]
- Zic2 acts causally upstream of or within central nervous system development [genetic interaction: PMID 11756505]
- Zic2 acts causally upstream of or within cell differentiation (occurs in embryo; results in acquisition of features of migratory neural crest cell) [mutant phenotype: PMID 15384171]
- Zic2 acts causally upstream of or within nervous system development [mutant phenotype: PMID 10677508]
- Zic2 acts causally upstream of or within developmental pigmentation [mutant phenotype: PMID 10932191]
- Zic2 acts causally upstream of or within cilium organization (occurs in primitive streak) [mutant phenotype: PMID 24585447]
Other statements:
- Zic2 (located in cytoplasm) [direct assay: PMID 18755297]
- Zic2 (located in nucleus) [direct assay: PMID 18755297]